aflatoxins biosynthetic gene cluster (FunBGCs FBGC00049)

Organism: Aspergillus ochraceoroseus SRRC 1432
Core enzymes: NR-PKS

Genes, in cluster order
- AflW (ACI31320.1): FAD-dependent monooxygenase AflW
- AflE (ACI31321.1): aldo-keto reductase AflE
- AflM (ACI31322.1): short-chain dehydrogenase/reductase AflM
- StcT (ACI31323.1): glutathione S-transferase StcT
- HypE (ACH72914.1): hypothetical protein HypE
- AflN (ACH72913.2): cytochrome P450 monooxygenase AflN
- AflC (ACH72912.1): polyketide synthase AflC
- AflV (ACH72911.1): cytochrome P450 monooxygenase AflV
- StcC (ACH72910.1): peroxidase StcC
- StcD (ACH72909.1): hypothetical protein StcD
- AflD (ACH72908.1): short-chain dehydrogenase/reductase AflD
- AflR (ACH72907.1): transcription factor AflR
- AflS (ACH72906.1): transcriptional coactivator AflS
- AflG (ACH72905.1): cytochrome P450 monooxygenase AflG
- AflH (ACH72904.1): short-chain dehydrogenase/reductase AflH
- StcH (ACH72903.1): hypothetical protein StcH
- AflJ (ACH72902.1): esterase AflJ
- AflA (ACH72901.1): fatty acid synthase subunit alpha AflA
- AflB (ACH72900.1): fatty acid synthase subunit beta AflB
- AflL (AAM18769.1): cytochrome P450 monooxygenase AflL
- HypB2 (ACH72899.1): anthrone oxygenase HypB2
- AflK (ACH72898.1): glucose-methanol-choline family oxidoreductase AflK
- AflI (ACH72897.1): short-chain dehydrogenase/reductase AflI
- AflO (ACH72896.1): methyltransferase AflO
- AflX (ACH72895.1): short-chain dehydrogenase/reductase AflX
- AflY (ACH72894.1): dioxygenase AflY

References: PMID 19537208, doi:10.3852/08-173